A drug

Properties:
Formula: C18H29NO3
Exact mass: 307.2147
Mol weight: 307.43

Efficacy:
Antitussive

Name of this drug: Butamirate (INN)
KEGG drug D07594
Also called: Codimin (TN)

Classification:
Anatomical Therapeutic Chemical (ATC) classification > R RESPIRATORY SYSTEM > R05 COUGH AND COLD PREPARATIONS > R05D COUGH SUPPRESSANTS, EXCL. COMBINATIONS WITH EXPECTORANTS > R05DB Other cough suppressants > R05DB13 Butamirate

Comment:
ATC code: R05DB13
Chemical structure group: DG01088

Cross-references:
CAS: 18109-80-3
PubChem: 51091906
LigandBox: D07594
NIKKAJI: J10.955J
